USP28
Type: protein
Organism: Homo sapiens
Identifier: Q96RU2
Protein name: Ubiquitin carboxyl-terminal hydrolase 28

Curated causal relations that act on it:
- ATM (Serine-protein kinase ATM) up-regulates the activity of USP28 by phosphorylation.
  Evidence (PMID 31938050; Homo sapiens): These novel findings establish a direct connection between the ubiquitination of UCK1 by KLHL2 and phosphorylation of USP28 and UCK1 by ATM, which are involved in mediating drug resistance against 5'-AZA in AML patients.
- ATR (Serine/threonine-protein kinase ATR) up-regulates the activity of USP28 by phosphorylation at Ser67 (DERVKEPsQDTVATE), Ser714 (ESSTNSSsQDYSTSQ).
  Evidence (PMID 31938050): Here we report that the deubiquitylase USP28 is recruited to sites of DNA damage in cisplatin-treated cells. ATR phosphorylates USP28 and increases its enzymatic activity. Representative immunoblots of n = 3. C Immunoblotting of total and phosphorylated USP28 at serine 67 and 714 in A431 cells exposed to indicated concentrations of CPPD for 6 h.
- ATM (Serine-protein kinase ATM) down-regulates the activity of USP28 by phosphorylation at Ser67 (DERVKEPsQDTVATE), Ser714 (ESSTNSSsQDYSTSQ), Ser495 (STSTESSsQDVESTF).
  Evidence (PMID 31938050): Once all the three conservative SQ sites (S67, S495, and S714), in USP28, were mutated to alanine, the pS/TQ antibody completely could not recognize the immunoprecipitated Flag-USP28-3S/A (Figure Figure55D), suggesting that in response to 5'-AZA-induced stress, ATM phosphorylates USP28 at all these three sites. We demonstrated that the ubiquitin E3 ligase KLHL2 interacted with UCK1 and mediated its polyubiquitination at the K81 residue and degradation. We showed that deubiquitinase USP28 antagonized KLHL2-mediated polyubiquitylation of UCK1. We also provided evidence that ATM-mediated phosphorylation of USP28 resulted in its disassociation from KLHL2 and UCK1 destabilization.